# 15-cis-phytoene:acceptor oxidoreductase (3,4-didehydrolycopene-forming)
KEGG reaction R07518

Equation
Lycopene + Reduced acceptor + Oxygen <=> 3,4-Dehydrolycopene + Acceptor + H2O

Compounds
* H2O (C00001, H2O)
* Oxygen (C00007, O2)
* Acceptor (C00028)
* Reduced acceptor (C00030)
* Lycopene (C05432, C40H56)
* 3,4-Dehydrolycopene (C15867, C40H54)

Substrate-product pairs
* Lycopene / 3,4-Dehydrolycopene (RC01214)

Pathways
* Carotenoid biosynthesis (map00906)
* Metabolic pathways (map01100)
* Biosynthesis of secondary metabolites (map01110)

Modules
* Neurosporaxanthin biosynthesis, fungi, lycopene => neurosporaxanthin (M01042)

Enzymes
* phytoene desaturase (3,4-didehydrolycopene-forming) (EC 1.3.99.30)

Orthologs
* phytoene desaturase (3,4-didehydrolycopene-forming) (AL1, K15745)

Comment
* Phytoene dehydrogenase(al-1)

Cross-references
* RHEA: 30982
